nickel chloride
Oryctolagus cuniculus, Comparative Toxicogenomics Database, MeSH C022838

Effects on cell and tissue processes:
- nickel chloride results in decreased manganese ion transmembrane transport, in Reticulocytes, Cells, Cultured (PMID 8735697)
- nickel chloride results in decreased manganese ion transmembrane transport, in Erythrocytes, Cells, Cultured (PMID 8735697)
